Relations of Homo sapiens SH3GL1 in PhosphoSitePlus, through Pathway Commons

SH3GL1 has its phosphorylation controlled by PTK2 [PMID 16054026]; SRC [PMID 16054026].